Pathway: succinyl-CoA degradation
Organism: Caenorhabditis elegans

Class: Ketone metabolism

Sub-pathway: acetoacetyl-CoA from succinyl-CoA
Step 1 of 1: Probable succinyl-CoA:3-ketoacid coenzyme A transferase, mitochondrial, gene C05C10.3, UniProt Q09450, EC 2.8.3.5
  a 3-oxo acid + succinyl-CoA = a 3-oxoacyl-CoA + succinate [RHEA:24564]
  Location: Mitochondrion
  Function: Key enzyme for ketone body catabolism. Transfers the CoA moiety from succinate to acetoacetate. Formation of the enzyme-CoA intermediate proceeds via an unstable anhydride species formed between the carboxylate groups of the enzyme and substrate.
